RNA-Seq Analysis Reveals an Essential Role of the Tyrosine Metabolic Pathway and Inflammation in Myopia-Induced Retinal Degeneration in Guinea Pigs
RNA-Seq Analysis Reveals an Essential Role of the Tyrosine Metabolic Pathway and Inflammation in Myopia-Induced Retinal Degeneration in Guinea Pigs. Ling Zeng, et al. Int J Mol Sci. 2021 Nov;22(22):12598. PMC8618104, AF2

Diagram showing four locations from which confocal images were taken. PP, posterior pole; Eq: equator; PR: peripheral retina; MR: marginal retina.
